MNXR147436: N-acetylneuraminate 9-phosphate phosphohydrolase

Reaction: N-acetyl-beta-neuraminate 9-phosphate + H2O = N-acetylneuraminate + phosphate
Mass and charge balanced.
Compounds:
- N-acetyl-beta-neuraminate 9-phosphate (MNXM1104151; metacycM:N-ACETYL-NEURAMINATE-9P), C11H17NO12P, charge -3, SMILES CC(=O)N[C@H]1[C@H]([C@H](O)[C@H](O)COP(=O)([O-])[O-])O[C@](O)(C(=O)[O-])C[C@@H]1O
- H2O (WATER; mnx:WATER), H2O, charge 0, SMILES [H]O[H]
- N-acetylneuraminate (MNXM1106046; chebi:35418), C11H18NO9, charge -1, SMILES CC(=O)N[C@H]1[C@H]([C@H](O)[C@H](O)CO)OC(O)(C(=O)[O-])C[C@@H]1O
- phosphate (MNXM9; chebi:43474), HO4P, charge -2, SMILES [H]OP(=O)([O-])[O-]
EC numbers: 3.1.3.29 (N-acylneuraminate-9-phosphatase)

The same reaction in each source database:
- KEGG R01805 (N-acetylneuraminate 9-phosphate phosphohydrolase): N-Acetylneuraminate 9-phosphate + H2O <=> N-Acetylneuraminate + Orthophosphate
- Rhea 80839: N-acetylneuraminate 9-phosphate + H2O = N-acetylneuraminate + phosphate
- SABIO-RK 1891: H2O + N-Acetylneuraminate 9-phosphate = Phosphate + N-Acetylneuraminate
- ModelSEED rxn01317 (N-Acetylneuraminate 9-phosphate phosphohydrolase; N-acetylneuraminate-9-phosphatase; R01805): H2O + N-Acetylneuraminate 9-phosphate = Phosphate + Neu5Ac
- ModelSEED rxn25963 (N-acetylneuraminate-9-phosphatase; N-Acetylneuraminate 9-phosphate phosphohydrolase; RXN-9989.c): H2O + N-Acetylneuraminate 9-phosphate = Phosphate + Neu5Ac
